Glycolysis in Heyndrickxia coagulans (Weizmannia coagulans)

Class: Carbohydrate degradation

Sub-pathway: pyruvate from D-glyceraldehyde 3-phosphate
Step 1 of 5: Glyceraldehyde-3-phosphate dehydrogenase, gene gap, UniProt P15115, EC 1.2.1.12
  D-glyceraldehyde 3-phosphate + phosphate + NAD(+) = (2R)-3-phospho-glyceroyl phosphate + NADH + H(+) [RHEA:10300]
  Location: Cytoplasm
  Evidence for the pathway: curator inference
